emodin anthrone + O2 = emodin + H2O + H(+)
Rhea reaction RHEA:64268

Participants:
- emodin anthrone: CHEBI:150013; formula C15H12O4, charge 0; SMILES Cc1cc(O)c2c(c1)Cc1cc(O)cc(O)c1C2=O
- O2 [dioxygen]: CHEBI:15379; formula O2, charge 0; SMILES O=O
- emodin [emodin(1−)]: CHEBI:77659; formula C15H9O5, charge -1; SMILES Cc1cc(O)c2c(c1)C(=O)c1cc([O-])cc(O)c1C2=O
- H2O [water]: CHEBI:15377; formula H2O, charge 0; SMILES O
- H(+) [hydron]: CHEBI:15378; formula H, charge 1; SMILES [H+]
Reaction SMILES (left to right): CC1=CC2=C(C(=O)C3=C(C=C(O)C=C3O)C2)C(O)=C1.O=O>>CC1=CC2=C(C(=O)C3=C(C=C([O-])C=C3O)C2=O)C(O)=C1.[H]O[H].[H+]
Status: approved, chemically balanced.
Comment: Published in: Chen ZG, Fujii I, Ebizuka Y, Sankawa U (1995) Purification and characterization of emodinanthrone oxygenase from Aspergillus terreus. Phytochemistry 38: 299–305. https://doi.org/10.1016/0031-9422(94)00543-3

Enzymes curated in Swiss-Prot (10 proteins, 10 organisms):
- Aspergillus novofumigatus (strain IBT 16806): nsrD, Anthrone oxygenase nsrD (A0A2I1C3V3; physiological direction left-to-right; experimental; PMID:32105084)
- Aspergillus terreus (strain NIH 2624 / FGSC A1156): gedH, Anthrone oxygenase gedH (P0DOB2; physiological direction left-to-right; experimental; PMID:1810248)
- Aspergillus aculeatus (strain ATCC 16872 / CBS 172.66 / WB 5094): AacuG, Anthrone oxygenase AacuG (P0DUR6; physiological direction left-to-right; by similarity)
- Aspergillus fumigatus (strain ATCC MYA-4609 / CBS 101355 / FGSC A1100 / Af293) (Neosartorya fumigata): tpcL, Anthrone oxygenase tpcL (Q4WQY6; physiological direction left-to-right; curator inference; PMID:26242966)
- Aspergillus nidulans (strain FGSC A4 / ATCC 38163 / CBS 112.46 / NRRL 194 / M139) (Emericella nidulans): mdpH-2, Anthrone oxygenase (P9WEV9; physiological direction left-to-right; by similarity)
- Claviceps purpurea (strain 20.1) (Ergot fungus) (Sphacelia segetum): CPUR_05435, Anthrone oxygenase CPUR_05435 (M1VWN5; physiological direction left-to-right; curator inference; PMID:28955461)
- Cryptosporiopsis sp. (strain 8999): dmxR16, Anthrone oxygenase dmxR16 (A0A4P8DK01; physiological direction left-to-right; by similarity)
- Escovopsis weberi: emoM, Anthrone oxygenase emoM (A0A0M9VUJ4; physiological direction left-to-right; by similarity)
- Paecilomyces divaricatus (Penicillium divaricatum): AgnL2, Anthrone oxygenase AgnL2 (A0A411PQQ5; physiological direction left-to-right; curator inference; PMID:30746079)
- Pseudocercospora fijiensis (strain CIRAD86) (Black leaf streak disease fungus) (Mycosphaerella fijiensis): MYCFIDRAFT_34418, Anthrone oxygenase MYCFIDRAFT_34418 (M3APK4; physiological direction left-to-right; curator inference; PMID:30735556)

Literature: PMID:1810248
